Candidate Homo sapiens genes, from OCR of the figure and alias matching: MCU, PLN, TNC, CAV1, CAV2, CAV3, BCR, CD38

Caption: Calcium signaling pathway in old nitrate treated aorta. KEGG-pathway analysis determined by DAVID Bioinformatics resources showing differentially expressed genes highlighted with red stars (for up-/downregulation refer to ).
Paper: Dietary Nitrate Is a Modifier of Vascular Gene Expression in Old Male Mice. Christos Rammos, et al. Oxid Med Cell Longev. 2015;2015:658264. PMC4369962, F4
Pathway figure: Calcium signaling pathway in old nitrate treated aorta
